Organism: Homo sapiens
Source: UniProt family, family

Members (8):
1. ITGB1, ITGB2, ITGB3, ITGB4, ITGB5, ITGB6, ITGB7, ITGB8

Category: Integrin beta chain